Caption: a. Primary cilium structure and signaling components. Multiple types of diffusion barrier separate the ciliary membrane and apical membrane to control the access to the primary cilium, creating a distinct polarized membrane domain Transition fibers that connect the basal body to the ciliary membrane blocks vesicle access to the cilium, and nuclear pore components are also found in this region and have been implicated to function as a diffusion barrier, perhaps functioning as a diffusion barrier to the entry and exit of soluble proteins. Patched (Ptc) is inactive in the primary cilium, but moves out of this organelle upon binding of Hedgehog (HH) (not shown). Other components of the HH signalling cascade, Smoothened (Smo), which is located on intracellular vesicles, and Gli, also move in and out of the cilium in a dynamic manner, and is recruited to the tip of the cilium by a kinesin. Activation of Ptc triggers the translocation of Smo to the ciliary membrane, where it activates Gli. After a series of post-translational modifications, GLi moves to the nucleus to activate transcription of target genes. b. Transcytosis of HH. HH is produced by endothelial or mesenchymal cells underlying epithelial cells. Upon binding of HH to its receptor Patched on the surface of the primary cilium, the transcription factor Gli is activated and transported to the nucleus to activate epithelial differentiation genes. The transcytotic pathway of HH has not yet been characterized.
Paper: Organization and execution of the epithelial polarity programme. Enrique Rodriguez-Boulan, et al. Nat Rev Mol Cell Biol. ;15(4):225-242. PMC4211427, F5
Pathway figure: Organization and execution of the epithelial polarity programme
